Schematic diagram showing the role of mucins in cancer metabolism
Mucins Reprogram Stemness, Metabolism and Promote Chemoresistance During Cancer Progression. Saravanakumar Marimuthu, et al. Cancer Metastasis Rev. ;40(2):575-588. PMC9635594, F3

Mucins regulate metabolism through the activation of multiple signaling pathways. MUC1 physically interacts with HIF-1α and p300 and controls several metabolite intermediates in pancreatic cancer cells. BRCA1 prevents glycolysis by downregulating glycolytic enzymes in cancer. MUC1 promotes glycolysis by inhibiting the expression of BRCA1 in pancreatic cancer. MUC1 regulates PI3K/AKT/mTOR, p53, TIGAR, and HIF-1α, which regulate the transcription of glycolytic genes. MUC1 interacts with RTKs and increases the stability of the RTK membrane. As a result, the MUC1/RTK complex promotes glycolytic genes. MUC13 activates the phosphorylation of IκB and activation/nuclear translocation of NF-κB/p65. This, in turn, leads to increased expression of genes linked with glucose metabolism. MUC16 regulates glycolysis by activating the PI3K-AKT-mTOR/c-Myc pathway in pancreatic cancer. Metabolic pathways upregulated by mucins are written in red color. Abbreviations of metabolic genes regulated by mucins: Acetyl-Coenzyme A (Acetyl-CoA); Enolase 1 (ENO1); Glucose -1- Phosphate (G-1-P); Glucose Transporter1 (GLUT1);Glutamate (GLU); Glutaminase 1 (GSL1);Glutamine (GLN); Growth Factor 1 (GF); Hexokinase 2 (HK2); Hypoxia-Inducible Factor 1, alpha (HIF-1α); Lactate Dehydrogenase A (LDHA); Mammalian Target of Rapamycin Complex 1 (mTORC1); Phosphofructokinases (PFK) [PFKFB2]; Phosphoglucoisomerase (PGI); Phosphoglucomutase (PGM); Phosphoglycerate Kinase 1 (PGK1); Pyruvate Dehydrogenase (PDH); Pyruvate Dehydrogenase Kinase 1 (PDK1); Pyruvate Kinase Isozyme M2 (PKM2); Receptor Tyrosine Kinase (RTK); Ribosomal Protein S6 Kinase 1 (S6K1); Solute Carrier Family 1 Member 5 (SLC1A5); TP53-induced Glycolysis and Apoptosis Regulator (TIGAR); Tricarboxylic Acid cycle (TCA cycle); α-Ketoglutarate (α-KG).

Text mining of the figure suggests these Homo sapiens genes: SLC2A1, MUC1, PGK1, ENO1, HK2, LDHA, PFKFB2, PGM2, PKM, TIGAR, BRCA1, PDK1, MUC13, MUC16
